A human disease entry

Genes
  EWSR1-NR4A3 (translocation) (nuclear receptor subfamily 4 group A member 3)
  TAF15-NR4A3 (translocation) (TATA-box binding protein associated factor 15)

The disease described above: Extraskeletal myxoid chondrosarcoma
KEGG disease H00053
Category: Cancer

Extraskeletal myxoid chondrosarcoma (EMC) is a unique, rare soft-tissue tumor with prominent myxoid morphology. The tumor most commonly develops in deep parts of the proximal extremities and limb girdles in middle-aged adults, and there is a predilection for male patients. Currently, a chromosomal translocation t(9;22)(q22;q12) and the resultant fusion gene, EWSR1-NR4A3, has been defined in approximately 75% of EMC. More recently, another fusion gene, TAF15-NR4A3, resulting from t(9;17)(q22;q11.2), has been identified. The abnormal proteins resulting from these fusion genes aberrantly affect gene transcription and cellular signaling pathways thought to be responsible for initiating sarcoma formation.

Parent group
  Solid tumor
  Soft tissue sarcomas

Classification
  Human diseases in ICD-11 classification > 02 Neoplasms > Malignant neoplasms, except primary neoplasms of lymphoid, haematopoietic, central nervous system or related tissues > Malignant neoplasms, stated or presumed to be primary, of specified sites, except of lymphoid, haematopoietic, central nervous system or related tissues > Malignant mesenchymal neoplasms > 2B50  Chondrosarcoma, primary site

Cross-references
  ICD-11: 2B50
  MeSH: D002813
  OMIM: 612237

References
  Kawaguchi S et al. Extraskeletal myxoid chondrosarcoma: a Multi-Institutional Study of 42 Cases in Japan. Cancer 97:1285-92 (2003) doi:10.1002/cncr.11162
  Letson GD and Muro-Cacho CA. Genetic and molecular abnormalities in tumors of the bone and soft tissues. Cancer Control 8:239-51 (2001) PMID:11378650 [gene, tumor type]
  Helman LJ and Meltzer P. Mechanisms of sarcoma development. Nat Rev Cancer 3:685-94 (2003) doi:10.1038/nrc1168
  Fisher C. Current aspects of the pathology of soft tissue sarcomas. Semin Radiat Oncol 9:315-27 (1999) doi:10.1053/SRAO00900315
  Okamoto S et al. Extraskeletal myxoid chondrosarcoma: a clinicopathologic, immunohistochemical, and molecular analysis of 18 cases. Hum Pathol 32:1116-24 (2001) PMID:11679947 [marker]
  Oliveira AM et al. Extraskeletal myxoid chondrosarcoma: a clinicopathologic, immunohistochemical, and ploidy analysis of 23 cases. Mod Pathol 13:900-8 (2000) PMID:10955458 [marker]
  Panagopoulos I et al. Fusion of the RBP56 and CHN genes in extraskeletal myxoid chondrosarcomas with translocation t(9;17)(q22;q11). Oncogene 18:7594-8 (1999) PMID:10602519 [TAF15-NR4A3]
